maltolyl p-coumarate
Rattus norvegicus, Comparative Toxicogenomics Database, MeSH C524754

Maltolyl p-coumarate results in decreased susceptibility to protein modified form:
- App (PMID 17600377)
